Curated chemical-gene interactions, Comparative Toxicogenomics Database
Organism: Mus musculus

The compound results in increased expression of protein:
- Nqo1 (PMID 26473469)

Interactions in context:
- the compound inhibits the reaction [Lipopolysaccharides results in increased expression of NOS2 protein] (PMID 26134484)

Compound: licochalcone A (MeSH C070840)
